Current Understanding toward Isonitrile Group Biosynthesis and Mechanism
Current Understanding toward Isonitrile Group Biosynthesis and Mechanism. Tzu-Yu Chen, et al. Chin J Chem. ;39(2):463-472. PMC8519408, F13

A) Proposed biosynthetic pathway accounting for isonitrile formation. B) The crystal structures of the substrate (3) and a putative intermediate (31) bound ScoE.
